Enzyme class EC 3.1.16.-: Hydrolases > Acting on ester bonds > Exonucleases active with either ribo- or deoxyribonucleic acids and producing 3'-phosphomonoesters

Members:

- EC 3.1.16.1: spleen exonuclease. Exonucleolytic cleavage in the 5'- to 3'-direction to yield nucleoside 3'-phosphates
